Short day regulated expression of florigens

Organism: Oryza sativa
Source: Plant Reactome R-OSA-8934108; GO: inflorescence development (GO:0010229)

Rice has more complex and unique flowering pathway compared with that of Arabidopsis. Rice is a facultative short-day (SD) plant, flowers early in SD and late in long-day (LD) conditions. Conserved Heading date 1 (Hd1) and unique Early heading date 1 (Ehd1) are two major floral signal integrators that receive multiple signals from other genes to control the expression of the florigens (Tsuji et al. 2011). Heading date 3a (Hd3a) and RICE FLOWERING LOCUS T (RFT1) are the florigens produced in the leaf under inductive day length conditions and transported to the shoot apex where it triggers flowering transition (Cajlachjan, 1937; Corbesier et al., 2007; Tamaki et al., 2007). Unlike only one florigen gene FLOWERING LOCUS T (FT) in Arabidopsis, rice evolves two florigen genes, Hd3a and RFT1, and at least two flowering pathways are developed to control the expression of florigens. First one is the Heading date 1 (Hd1) pathway which is conserved between rice and Arabidopsis, and the Early heading date 1 (Ehd1) pathway which is unique to rice (Doi et al., 2004). In SD conditions, Ehd1 is controlled by OsGIGANTEA (OsGI), Early heading date 2 (Ehd2), and OsMAD51.
PMID: 21148627, 26566836, 26147403, 20419097, 20566706, 17592727, 18790997, 21284756, 26096631, 11416158, 26864016, 22963226, 18449564, 26872834, 22888152, 26537047, 19558411, 17951465, 27039184, 17913295, 21512732, 23692054, 25431424, 27405463, 20409004, 31451662, 21549224, 23437005, 22973062, 19543273, 23083333, 26296966, 33341945

Part of: Inflorescence development

Steps, following the curated links (steps without a link are placed after those that make their inputs):

(1) Formation of LC2:VIL2 complex
LC2 (Os02g0152500) + VIL2 (Os12g0533500) => LC2:VIL2
Takes place in: nucleoplasm
LC2 and OsVIL2 proteins interact with each other and bind to the OsLF promoter to repress the OsLF expression through H3K27 tri-methylation modification (Wang et al., 2013).
Where:
  LC2:VIL2 = complex of LC2 (Os02g0152500), VIL2 (Os12g0533500)
PMID: 22973062

(2) Expression of LF
Outputs: LF
Takes place in: nucleoplasm
Negative regulators: LC2:VIL2
LC2 and OsVIL2 proteins interact with each other and bind to the OsLF promoter to repress the OsLF expression through H3K27 tri-methylation modification (Wang et al., 2013).
PMID: 22973062

(3) Expression of Hd1 under short day photoperiod
Outputs: Hd1
Takes place in: nucleoplasm
Activated by: OsGI
Negative regulators: LF
Next: step 4

(4) Expression of Ghd8 under short day photoperiod
Outputs: Ghd8 (HD5)
Takes place in: nucleoplasm
Activated by: Hd1

(5) Expression of MADS51 under short day photoperiod
Outputs: MADS51
Takes place in: nucleoplasm
Activated by: SDG724 (Os09g0307800) | OsGI

(6) Expression of COL13
Outputs: COL13 (Os07g0667300)
Takes place in: nucleoplasm
Activated by: PfrB (PHYB)

(7) Expression of COL4
Outputs: COL4 (Os02g0610500)
Takes place in: nucleoplasm
Activated by: PfrB (PHYB)

(8) Expression of MADS50 (ABA-independent)
Outputs: MADS50
Takes place in: nucleoplasm
Mild water deficit induces OsMADS50, which promotes drought escape by repressing HD1 but inducing the transcript levels of Ehd1 and OsMADS14/15/18/22, which finally contributed to the induction of HD3a and RFT1 (Du et al., 2018).
PMID: 29366830

(9) Expression of Ehd1 under short day photoperiod
Outputs: Ehd1
Takes place in: nucleoplasm
Activated by: MADS50 | MADS51 | Ehd3 | Ehd2 | Ghd8 (HD5) | Ehd4 (Os03g0112700)
Negative regulators: COL4 (Os02g0610500) | COL13 (Os07g0667300) | COL10 (Os03g0711100)

(10) Phosphorylation of Ehd1
Ehd1 + ATP => Phosphorylated Ehd1 at Asp-63 + ADP
Takes place in: nucleoplasm
Phosphorylation of the Asp at the 63rd residue is essential for Ehd1 functioning to induce florigen genes (Cho et al., 2016).
Where:
  Phosphorylated Ehd1 at Asp-63: with phosphorylated residue
PMID: 26864016

(11) Homodimerization of phosphorylated Ehd1
2 Phosphorylated Ehd1 at Asp-63 => Ehd1 homodimer
Takes place in: nucleoplasm
Phosphorylation induces dimerization of Ehd1 by structural changes, stimulating transcription of target genes Hd3a and RFT1 (Cho et al., 2016).
Where:
  Ehd1 homodimer = complex of 2 Phosphorylated Ehd1 at Asp-63
PMID: 26864016

(12) Expression of RFT1 under short day photoperiod
Outputs: RFT1
Takes place in: nucleoplasm
Activated by: Ehd1 homodimer

(13) Homodimerization of HAF1
2 HAF1 (HIP1) => HAF1 homodimer
Takes place in: nucleoplasm
HAF1, a RING finger protein, may form a dimer to function as an E3 ubiquitin ligase (Yang et al., 2015).
Where:
  HAF1 homodimer = complex of 2 HAF1 (HIP1)
PMID: 26296966

(14) Binding of HAF1 to Hd1
HAF1 homodimer + Hd1 => Hd1:HAF1
Takes place in: nucleoplasm
Catalysed by: HAF1 homodimer, ubiquitin protein ligase activity
Where:
  Hd1:HAF1 = complex of HAF1 homodimer, Hd1
PMID: 26296966

(15) Ubiquitin mediated degradation of Hd1
Hd1:HAF1 => Hd1 ubi
Takes place in: nucleoplasm
Catalysed by: HAF1 homodimer, ubiquitin protein ligase activity
Hd1 is the direct target of HAF1 for ubiquitination. Under short-day conditions, HAF1 mediates ubiquitination and regulates the circadian accumulation of Hd1 by targeting it for degradation via the 26S proteasome-dependent pathway (Yang et al., 2015, Zhou et al., 2021).
Where:
  Hd1 ubi: with ubiquitinylated lysine
PMID: 26296966

(16) Phosphorylation of RR1
ATP + RR1 => ADP + Phosphorylated RR1 at Asp-63
Takes place in: nucleoplasm
OsRR1 binds to Ehd1 to interfere with the homodimerization of Ehd1, which causes delay flowering (Cho et al., 2016)
Where:
  Phosphorylated RR1 at Asp-63: with phosphorylated residue
PMID: 26864016

(17) heterodimerization of phosphorylated Ehd1 and RR1
Phosphorylated Ehd1 at Asp-63 + Phosphorylated RR1 at Asp-63 => Ehd1:RR1 heterodimer
Takes place in: nucleoplasm
OsRR1 binds to Ehd1 to interfere with the homodimerization of Ehd1, which causes delay flowering (Cho et al., 2016)
Where:
  Ehd1:RR1 heterodimer = complex of Phosphorylated Ehd1 at Asp-63, Phosphorylated RR1 at Asp-63
PMID: 26864016

(18) Expression of Hd3a under short day photoperiod
Outputs: Hd3a
Takes place in: nucleoplasm
Activated by: Ghd8 (HD5) | Hd1:HAL3
Negative regulators: CO3 | Ehd1:RR1 heterodimer
Where:
  Hd1:HAL3 = complex of HAL3, Hd1

Members (23): CO3, EHD1, EHD2, EHD3, GI, HAL3, HD1, HD3A, HD5, HIP1, LF, MADS50, MADS51, Os02g0152500, Os02g0610500, Os03g0112700, Os03g0711100, Os07g0667300, Os09g0307800, Os12g0533500, PHYB, Q2HWG4, RFT1